A biochemical reaction

[Equation]
3'-Phosphoadenylyl sulfate + Quercetin <=> Adenosine 3',5'-bisphosphate + Quercetin 3-sulfate

[Compounds]
3'-Phosphoadenylyl sulfate (C00053, C10H15N5O13P2S)
Adenosine 3',5'-bisphosphate (C00054, C10H15N5O10P2)
Quercetin (C00389, C15H10O7)
Quercetin 3-sulfate (C00616, C15H10O10S)

[Substrate-product pairs]
3'-Phosphoadenylyl sulfate / Adenosine 3',5'-bisphosphate (RC00007)
Quercetin / Quercetin 3-sulfate (RC00128)

[Pathways]
Flavone and flavonol biosynthesis (map00944)

Name of this reaction: 3'-phosphoadenylylsulfate:quercetin 3-sulfotransferase
KEGG reaction R02159

[Enzymes]
flavonol 3-sulfotransferase (EC 2.8.2.25)

[Orthologs]
flavonol 3-sulfotransferase (K13270)

[Comment]
flavonol 3-sulfotransferase

[Cross-references]
RHEA: 13456
